Regulon: IolR2 regulon
Species: Bacillus halodurans C-125
Database: RegPrecise 3
Biological process: Inositol utilization
Regulator family: LacI
Regulator locus tag: BH2313
Regulog: IolR2 - Bacillales
Regulator type: Transcription factor
Regulation mode: repressor
Size: 10 genes in 2 operons
Method: comparative genomics reconstruction; positions are relative to the first gene's start codon

Regulated operons:
- iolA-yxlH-iolH. Site: AATGAAATCGATTTCAAT at -86 (score 6.6). Genes: iolA (BH2312): Methylmalonate-semialdehyde dehydrogenase [inositol] (EC 1.2.1.27); yxlH (BH2311): Probable inositol derivative MFS-type transporter; iolH (BH2310): Glyceraldehyde-3-phosphate ketol-isomerase (EC 5.3.1.1).
- iolB-iolC-iolD-iolE-iolG-iolI-iolJ. Site: AATGAAATCGATTACAAT at -45 (score 6.4). Genes: iolB (BH2320): 5-deoxy-glucuronate isomerase (EC 5.3.1.-); iolC (BH2319): 5-keto-2-deoxygluconokinase (EC 2.7.1.92); iolD (BH2318): 3D-(3,5/4)-trihydroxycyclohexane-1,2-dione hydrolase; iolE (BH2317): Inosose dehydratase (EC 4.2.1.44); iolG (BH2316): Myo-inositol 2-dehydrogenase 1 (EC 1.1.1.18); iolI (BH2315): Inosose isomerase (EC 5.3.99.-); iolJ (BH2314): 5-keto-2-deoxy-D-gluconate-6 phosphate aldolase (EC 4.1.2.29).
